MNXR199558: glucoside 3-dehydrogenase (acceptor)

Reaction: 3'-ketotrehalulose (MNXM1559603) + a reduced two electron carrier (MNXM36) = trehalulose (MNXM728460) + Acceptor (MNXM8975)
Not balanced or not checked.
Compounds:
- 3'-ketotrehalulose (MNXM1559603; metacycM:CPD-25266), C12H20O11, charge 0, SMILES O=C1[C@@H](O)[C@@H](OC[C@@]2(O)OC[C@@H](O)[C@@H](O)[C@@H]2O)O[C@H](CO)[C@H]1O
- a reduced two electron carrier (MNXM36; metacycM:Donor-H2), H4*, charge 0, SMILES [H][*]([H])([H])[H]
- trehalulose (MNXM728460; metacycM:CPD-15713), C12H22O11, charge 0, SMILES OC[C@H]1O[C@H](OC[C@@]2(O)OC[C@@H](O)[C@@H](O)[C@@H]2O)[C@H](O)[C@@H](O)[C@@H]1O
- Acceptor (MNXM8975; keggC:C00028)
EC numbers: 1.1.99.13 (glucoside 3-dehydrogenase (acceptor))

The same reaction in each source database:
- MetaCyc RXN-22809: trehalulose + an oxidized electron carrier => 3'-ketotrehalulose + a reduced two electron carrier
